Equation: spermidine + O2 + H2O = 3-aminopropanal + putrescine + H2O2
Left side:
- spermidine [spermidine(3+)]: CHEBI:57834; formula C7H22N3, charge 3; SMILES [NH3+]CCCC[NH2+]CCC[NH3+]
- O2 [dioxygen]: CHEBI:15379; formula O2, charge 0; SMILES O=O
- H2O [water]: CHEBI:15377; formula H2O, charge 0; SMILES O
Right side:
- 3-aminopropanal [3-ammoniopropanal]: CHEBI:58374; formula C3H8NO, charge 1; SMILES [NH3+]CCC=O
- putrescine [1,4-butanediammonium]: CHEBI:326268; formula C4H14N2, charge 2; SMILES [NH3+]CCCC[NH3+]
- H2O2 [hydrogen peroxide]: CHEBI:16240; formula H2O2, charge 0; SMILES OO
Reaction SMILES (left to right): [NH3+]CCCC[NH2+]CCC[NH3+].O=O.[H]O[H]>>[H]C(=O)CC[NH3+].[NH3+]CCCC[NH3+].[H]OO[H]
Status: approved, chemically balanced.

Enzymes curated in Swiss-Prot (6 proteins, 3 organisms):
- Arabidopsis thaliana (Mouse-ear cress): PAO4 (Q8H191; experimental; PMID:18703589); PAO3 (Q9LYT1; experimental; PMID:18583528); PAO2 (Q9SKX5; experimental; PMID:21081665)
- Oryza sativa subsp. japonica (Rice): PAO7 (Q0J290; experimental; PMID:24634478); PAO3 (Q7X809; experimental; PMID:21796433)
- Saccharomyces cerevisiae (strain ATCC 204508 / S288c) (Baker's yeast): FMS1 (P50264; experimental; PMID:12670477)

Literature: PMID:12398765, PMID:12670477, PMID:1567380, PMID:18583528, PMID:11454677, PMID:12141946

Enzyme classification: EC 1.5.3.13, N(1)-acetylpolyamine oxidase; EC 1.5.3.17, non-specific polyamine oxidase
Cross-references: MetaCyc RXN-12089; KEGG R09077
Rhea entry RHEA:25808.
